Bamipine
KEGG drug group DG00388

Class
* Anti-allergic agent
* DG01557  Histamine receptor antagonist
* DG01482  Histamine receptor H1 antagonist

Members
* D07197  Bamipine (INN)
* D07492  Bamipine dihydrochloride
* D07493  Bamipine lactate

Comment
* ATC code: D04AA15 R06AX01
